MNXR205557: reaction in the MetaNetX namespace

Reaction: 1-propionyl-2-butanoyl-sn-glycero-3-phospho-L-serine [side 1] = 1-propionyl-2-butanoyl-sn-glycero-3-phospho-L-serine [side 2]
Mass and charge balanced. Transport between compartments.

The same reaction in each source database:
- VMH HMR_5253: phosphatidylserine [lysosome] => phosphatidylserine [endoplasmic reticulum]
- VMH PS_HSter: phosphatidylserine [cytosol] => phosphatidylserine [endoplasmic reticulum]
- VMH PS_HStg: phosphatidylserine [cytosol] => phosphatidylserine [Golgi]
- VMH PSt3: phosphatidylserine [extracellular] => phosphatidylserine [cytosol]
